Pathway: ppGpp biosynthesis
Organism: Staphylococcus aureus (strain MSSA476)

Class: Purine metabolism

Sub-pathway: ppGpp from GTP
Step 1 of 2: GTP pyrophosphokinase, gene relA (SAS1570), UniProt Q6G8T5, EC 2.7.6.5
  GTP + ATP = guanosine 3'-diphosphate 5'-triphosphate + AMP [RHEA:22088]
